Pathway figure: Heme Synthesis Metabolon
Paper: The Mitochondrial Heme Metabolon: Insights into the Complex(ity) of Heme Synthesis and Distribution. Robert B. Piel, et al. Mol Genet Metab. ;128(3):198-203. PMC6640082, F2
Possible Homo sapiens genes, matched automatically to the figure's text: HMBS, ALAS2, PGRMC1, UROS, FECH, UROD, PPOX, TMEM14C, CP, SUCLA2
Possible Mus musculus genes, matched automatically to the figure's text: Hmbs, Pgrmc1, Uros, Fech, Urod, Ppox, Tmem14c, Cp, Sucla2

Caption: Representation of heme synthesis metabolon as localized in the mitochondria. Iron metabolism proteins found to interact with the metabolon include Abcb7, Abcb10, Mfrn1, and Tfrc. Interacting members of the MICOS include Mic60, Mic27, and Opa1. The cytoplasmic enzymes of the heme synthesis pathway are also shown.
